(3E,5Z)-dienoyl-CoA(4-) (Homo sapiens): relations recorded in HumanCyc
Pathway Commons derived these pairs by rule from the database's reactions. Any PMIDs belong to those reactions, and may not test the pair.

(3E,5Z)-dienoyl-CoA(4-) is used to produce trans,trans-2,3,4,5-tetradehydroacyl-CoA.